AT5G51420, putative long-chain-alcohol O-fatty-acyltransferase 11 (Arabidopsis thaliana)
============================================================

Lipid-related gene in the LIPID MAPS Proteome Database (LMP010996). Gene ID 835216. UniProt Q9FGN1.

Synonyms: MFG13.13; MFG13_13
Alternate names: putative long-chain-alcohol O-fatty-acyltransferase 11
EC Number: 2.3.1.75
Catalytic Activity: Acyl-CoA + a long-chain alcohol = CoA + a long-chain ester.
Function: Catalyzes the final step in the synthesis of long-chain linear esters (waxes). {ECO:0000250}.
Similarity: Belongs to the wax synthase family. {ECO:0000305}.
Subcellular Location: Membrane {ECO:0000305}; Multi-pass membrane protein {ECO:0000305}.
BioCyc pathways: cuticular wax biosynthesis; wax esters biosynthesis I
GO function: long-chain-alcohol O-fatty-acyltransferase activity (IEA)
GO process: lipid metabolic process (IEA)
GO component: integral component of membrane (IEA)